Mutation-inactivated PINK1 to intrinsic apoptotic pathway
KEGG network element N01050, Homo sapiens
Type: Variant

Definition
PINK1* // PRKN // BAX -> CYCS == APAF1 -> CASP9 -> CASP3

Steps
1. PINK1* has lost its interaction with PRKN.
2. PRKN has lost its interaction with BAX.
3. BAX leads to CYCS.
4. CYCS forms a complex with APAF1.
5. APAF1 activates CASP9.
6. CASP9 activates CASP3.

Variants
- 65018v1 (PINK1*)  PINK1 mutation

Genes
- PINK1; PTEN induced kinase 1 (GeneID 65018)
- PRKN; parkin RBR E3 ubiquitin protein ligase (GeneID 5071)
- BAX; BCL2 associated X, apoptosis regulator (GeneID 581)
- CYCS; cytochrome c, somatic (GeneID 54205)
- APAF1; apoptotic peptidase activating factor 1 (GeneID 317)
- CASP9; caspase 9 (GeneID 842)
- CASP3; caspase 3 (GeneID 836)

Network maps
- Parkinson disease (nt06463)
- Pathways of neurodegeneration (nt06466)

Pathways
- Parkinson disease (hsa05012)

Diseases
- Parkinson disease (H00057)

References
- Wang HL et al. PINK1 mutants associated with recessive Parkinson's disease are defective in inhibiting mitochondrial release of cytochrome c. Neurobiol Dis 28:216-26 (2007) doi:10.1016/j.nbd.2007.07.010
- Franco-Iborra S et al. The Parkinson Disease Mitochondrial Hypothesis: Where Are We at? Neuroscientist 22:266-77 (2016) doi:10.1177/1073858415574600
- Bose A and Beal MF. Mitochondrial dysfunction in Parkinson's disease. J Neurochem 139 Suppl 1:216-231 (2016) doi:10.1111/jnc.13731
